Organism: Mus musculus

Ligands in cell-cell communication lists:
1. Cga (Glycoprotein hormones alpha chain): listed by Baccin 2020, Cain 2020, CellChatDB v2, ConnectomeDB2025, LIANA mouse consensus, NicheNet v1, OmniPath ligrecextra, Skelly 2018, Yuzwa 2016; LHB signalling; secreted signaling; KEGG: mmu04080; inferred from the human pair; stimulation; secreted ligand; curators' verdict: not expressed; PMID 10342833, 12727981, 1922095, 34552239
2. Lhb (Lutropin subunit beta): listed by Baccin 2020, Cain 2020, CellChatDB v2, CellTalkDB, LIANA mouse consensus, NicheNet v1, Yuzwa 2016; LHB signalling; secreted signaling; KEGG: mmu04080; secreted ligand; curators' verdict: not expressed; PMID 16467256, 27177499, 29111305, 3470775, 12727981, 1922095
3. Gnas (Protein ALEX): listed by Baccin 2020, Cain 2020, CellTalkDB, LIANA mouse consensus, OmniPath ligrecextra, Skelly 2018; secreted ligand; curators' verdict: incorrect; PMID 10493819
4. Gnai2 (Guanine nucleotide-binding protein G(i) subunit alpha-2): listed by Cain 2020, CellTalkDB, LIANA mouse consensus, OmniPath ligrecextra, Skelly 2018; PMID 10493819
5. Adcyap1 (Pituitary adenylate cyclase-activating polypeptide): listed by NicheNet v1; predicted
6. Adm (Pro-adrenomedullin): listed by NicheNet v1; predicted
7. Adm2 (Protein ADM2): listed by NicheNet v1; predicted
8. Avp (Vasopressin-neurophysin 2-copeptin): listed by NicheNet v1; predicted
9. CGB5: listed by Yuzwa 2016
10. Calca (Calcitonin gene-related peptide 1): listed by NicheNet v1; predicted
11. Calcb (Calcitonin gene-related peptide 2): listed by NicheNet v1; predicted
12. Chgb (Secretogranin-1): listed by Yuzwa 2016
13. Crh (Corticotropin-releasing hormone): listed by NicheNet v1; predicted
14. Fshb (Follitropin subunit beta): listed by NicheNet v1; predicted
15. G3X9G6: listed by OmniPath ligrecextra; stimulation; PMID 1922095, 24554412, 12727981, 2254302, 10446903, 3470775, 34552239, 26441830
16. Gcg (Pro-glucagon): listed by NicheNet v1; predicted
17. Ghrh (Somatoliberin): listed by NicheNet v1; predicted
18. Gip (Gastric inhibitory polypeptide): listed by NicheNet v1; predicted
19. Iapp (Islet amyloid polypeptide): listed by NicheNet v1; predicted
20. Insl3 (Insulin-like 3): listed by NicheNet v1; predicted
21. Nps (Neuropeptide S): listed by NicheNet v1; predicted
22. Pomc (Pro-opiomelanocortin): listed by NicheNet v1; predicted
23. Pth (Parathyroid hormone): listed by NicheNet v1; predicted
24. Pth2 (Tuberoinfundibular peptide of 39 residues): listed by NicheNet v1; predicted
25. Pthlh (Parathyroid hormone-related protein): listed by NicheNet v1; predicted
26. Rln1 (Prorelaxin 1): listed by NicheNet v1; predicted
27. Rln3 (Relaxin-3): listed by NicheNet v1; predicted
28. Sct (Secretin): listed by NicheNet v1; predicted
29. Tshb (Thyrotropin subunit beta): listed by NicheNet v1; predicted
30. Vip (VIP peptides): listed by NicheNet v1; predicted

Receptor: Lhcgr
Protein name: Lutropin-choriogonadotropic hormone receptor